Text mining of the figure suggests these Homo sapiens genes: ORMDL2, ATF4, TARDBP, SOD1, CHCHD10, TLR2

Caption: ORMDL2-mediated immune-metabolic stress in glioblastoma. Bioinformatics analysis suggests that ORMDL2 may participate in the regulation of ER stress responses, including the UPR including PERK, ATF4, CHOP signaling. This dysregulation is potentially linked to impaired mitochondrial function, redox imbalance, and increased reactive oxygen species (ROS), which in turn are associated with DNA damage and apoptotic signaling. Furthermore, altered ORMDL2 expression may influence MHC-I antigen presentation pathways, thereby modulating immune recognition. The release of damage-associated molecular patterns (DAMPs) under stress conditions could engage TLR2/4-related immune signaling. Collectively, these observations suggest that ORMDL2 may serve as a regulatory node connecting metabolic stress and immune evasion in glioblastoma
Paper: Targeting ORMDL2 in glioblastoma through integrated landscape of high-throughput sequencing and pharmacogenomic analysis. Fitria Sari Wulandari, et al. Int J Med Sci. 2025;22(15). PMC12492375, F10
Pathway figure: ORMDL2-mediated immune-metabolic stress in glioblastoma
